Curated chemical-gene interactions, Comparative Toxicogenomics Database
Organism: Rattus norvegicus

The compound results in decreased activity of protein:
- Gsta2, Gsta3, Gstm1, Gstm2, Gstp1 (PMID 8620581)

Effects on cell and tissue processes:
- the compound results in increased negative regulation of systemic arterial blood pressure, in Arteries (PMID 24842837)
- the compound results in increased positive regulation of heart rate, in Heart (PMID 24842837)
- the compound inhibits the reaction [3-Pyridinecarboxylic acid, 1,4-dihydro-2,6-dimethyl-5-nitro-4-(2-(trifluoromethyl)phenyl)-, Methyl ester results in increased positive regulation of vasoconstriction], in Aorta (PMID 24842837)
- the compound inhibits the reaction [Calcium Chloride results in increased positive regulation of vasoconstriction], in Aorta (PMID 24842837)
- the compound inhibits the reaction [Phenylephrine results in increased positive regulation of vasoconstriction], in Aorta (PMID 24842837)

Compound: isomethyleugenol (MeSH C031050)
